Category: Chromosome Breaks
Organism: Homo sapiens
Source: DisGeNet, disease

Members (9):
BRCA1, CAT, CD40LG, DDX11, GSTM1, H2AX, IL4, MYC, NFE2L2